Relations of Homo sapiens LTB4R in Comparative Toxicogenomics Database, through Pathway Commons
Pathway Commons computed the links between genes from records about chemicals. Many just mean that two genes share a chemical or a treatment in the cited papers.

LTB4R has its state changed by ALOX5 [PMID 7473568, 9609743, 9742967, 15501964, 18096136, 20436887]; ALOX5AP [PMID 7473568, 9609743]; C5 [PMID 7473568, 10477617]; IL1B [PMID 7473568, 18759268]; LTA4H [PMID 2827578, 7473568, 17371808, 20840853].
LTB4R is affected by 2,3,7,8-tetrachlorodibenzodioxine [PMID 14761676]; 3,3',5-triiodo-L-thyronine [PMID 14761676]; 4-(N-nitrosomethylamino)-1-(3-pyridyl)butan-1-one [PMID 19038236]; 5-azacytidine [PMID 20823114]; CGP 52608 [PMID 28238834]; Copper [PMID 24690739]; N(alpha)-methyl-L-tryptophan [PMID 31054353]; acrylamide [PMID 32763439]; all-trans-retinoic acid [PMID 15498508, 17218384]; aristolochic acid A [PMID 33212167]; benzo[a]pyrene [PMID 27901495]; calcitriol [PMID 26485663]; disulfiram [PMID 24690739]; formaldehyde [PMID 23649840]; leukotriene B4; methotrexate [PMID 24449571]; nickel atom [PMID 25583101]; paracetamol [PMID 19784758, 26690555, 33387578]; quercetin [PMID 21632981]; silver molecular entity [PMID 29703973]; tamibarotene [PMID 15498508]; zinc dichloride [PMID 19428942].
LTB4R is in a complex with PTGR1; RORA.